# ZNF221
Organism: Homo sapiens
Identifier: Q9UK13
Protein name: Zinc finger protein 221

Regulation collected from pathway and interaction resources:
Signalling regulators without a cited paper, each activates ZNF221: CDK4 [Wang]

Intercellular roles and location: intracellular